Acetylcysteine
Sus scrofa, Comparative Toxicogenomics Database, MeSH D000111

Interactions in context:
- Acetylcysteine inhibits the reaction [Cadmium results in increased expression of BAX protein] (PMID 19135140)
- Acetylcysteine inhibits the reaction [[fumonisin B1 co-treated with ochratoxin A] results in increased expression of BAX mRNA] (PMID 33905761)
- Acetylcysteine inhibits the reaction [[fumonisin B1 co-treated with ochratoxin A] results in increased expression of BAX protein] (PMID 33905761)
- [Acetylcysteine co-treated with fumonisin B1 co-treated with deoxynivalenol] results in increased expression of BCL2 protein (PMID 29109043)
- [Acetylcysteine co-treated with fumonisin B1] results in increased expression of BCL2 protein (PMID 29109043)
- [Acetylcysteine co-treated with Zearalenone co-treated with deoxynivalenol] results in increased expression of BCL2 protein (PMID 29109043)
- [Acetylcysteine co-treated with Zearalenone co-treated with fumonisin B1] results in increased expression of BCL2 protein (PMID 29109043)
- [Acetylcysteine co-treated with Zearalenone] results in increased expression of BCL2 protein (PMID 29109043)
- Acetylcysteine inhibits the reaction [Cadmium results in decreased expression of BCL2 protein] (PMID 19135140)
- Acetylcysteine inhibits the reaction [deoxynivalenol results in decreased expression of BCL2 protein] (PMID 29109043)
- Acetylcysteine inhibits the reaction [[fumonisin B1 co-treated with deoxynivalenol] results in decreased expression of BCL2 mRNA] (PMID 29109043)
- Acetylcysteine inhibits the reaction [[fumonisin B1 co-treated with ochratoxin A] results in decreased expression of BCL2 mRNA] (PMID 33905761)
- Acetylcysteine inhibits the reaction [[fumonisin B1 co-treated with ochratoxin A] results in decreased expression of BCL2 protein] (PMID 33905761)
- Acetylcysteine inhibits the reaction [[fumonisin B1 co-treated with Zearalenone] results in decreased expression of BCL2 mRNA] (PMID 29109043)
- Acetylcysteine inhibits the reaction [fumonisin B1 promotes the reaction [Zearalenone results in decreased expression of BCL2 mRNA]] (PMID 29109043)
- Acetylcysteine inhibits the reaction [Zearalenone results in decreased expression of BMP15 mRNA] (PMID 26386189)
- Acetylcysteine inhibits the reaction [ochratoxin A results in increased expression of and results in increased cleavage of CASP1 protein] (PMID 36281498)
- [Acetylcysteine co-treated with Zearalenone] results in decreased expression of CASP3 protein (PMID 29109043)
- Acetylcysteine inhibits the reaction [Cadmium Chloride results in increased activity of CASP3 protein] (PMID 17383151)
- Acetylcysteine inhibits the reaction [Cadmium results in increased activity of CASP3 protein] (PMID 19135140)
- Acetylcysteine inhibits the reaction [deoxynivalenol promotes the reaction [[fumonisin B1 co-treated with Zearalenone] results in increased expression of CASP3 mRNA]] (PMID 29109043)
- Acetylcysteine inhibits the reaction [deoxynivalenol promotes the reaction [Zearalenone results in increased expression of CASP3 mRNA]] (PMID 29109043)
- Acetylcysteine inhibits the reaction [deoxynivalenol results in increased expression of CASP3 protein] (PMID 29109043)
- Acetylcysteine inhibits the reaction [[fumonisin B1 co-treated with ochratoxin A] results in increased expression of CASP3 mRNA] (PMID 33905761)
- Acetylcysteine inhibits the reaction [[fumonisin B1 co-treated with ochratoxin A] results in increased expression of CASP3 protein] (PMID 33905761)
- Acetylcysteine inhibits the reaction [[fumonisin B1 co-treated with ochratoxin A] results in increased expression of CASP3 protein modified form] (PMID 33905761)
- Acetylcysteine inhibits the reaction [[fumonisin B1 co-treated with Zearalenone] promotes the reaction [deoxynivalenol results in increased expression of CASP3 protein]] (PMID 29109043)
- Acetylcysteine inhibits the reaction [[fumonisin B1 co-treated with Zearalenone] results in increased expression of CASP3 protein] (PMID 29109043)
- Acetylcysteine inhibits the reaction [Zearalenone promotes the reaction [deoxynivalenol results in increased expression of CASP3 mRNA]] (PMID 29109043)
- Acetylcysteine inhibits the reaction [Zearalenone promotes the reaction [deoxynivalenol results in increased expression of CASP3 protein]] (PMID 29109043)
- Acetylcysteine inhibits the reaction [Zearalenone promotes the reaction [[fumonisin B1 co-treated with deoxynivalenol] results in increased expression of CASP3 mRNA]] (PMID 29109043)
- Acetylcysteine inhibits the reaction [Cadmium results in increased activity of CASP9 protein] (PMID 19135140)
- Acetylcysteine inhibits the reaction [[fumonisin B1 co-treated with ochratoxin A] results in increased expression of CASP9 mRNA] (PMID 33905761)
- Acetylcysteine inhibits the reaction [[fumonisin B1 co-treated with ochratoxin A] results in increased expression of CASP9 protein] (PMID 33905761)
- Acetylcysteine inhibits the reaction [[fumonisin B1 co-treated with ochratoxin A] results in increased expression of CASP9 protein modified form] (PMID 33905761)
- Acetylcysteine inhibits the reaction [ochratoxin A results in decreased expression of CAT mRNA] (PMID 36281498)
- Acetylcysteine inhibits the reaction [3,4,3',4'-tetrachlorobiphenyl results in increased expression of CCL2 mRNA] (PMID 19265715)
- Acetylcysteine inhibits the reaction [deoxynivalenol promotes the reaction [[Zearalenone co-treated with fumonisin B1] results in increased expression of CYCS mRNA]] (PMID 29109043)
- Acetylcysteine inhibits the reaction [deoxynivalenol promotes the reaction [Zearalenone results in increased expression of CYCS mRNA]] (PMID 29109043)
- Acetylcysteine inhibits the reaction [fumonisin B1 promotes the reaction [deoxynivalenol promotes the reaction [Zearalenone results in increased expression of CYCS mRNA]]] (PMID 29109043)
- Acetylcysteine inhibits the reaction [Zearalenone promotes the reaction [[deoxynivalenol co-treated with fumonisin B1] results in increased expression of CYCS mRNA]] (PMID 29109043)
- Acetylcysteine inhibits the reaction [Cadmium Chloride results in increased expression of DDIT3 mRNA] (PMID 18086661)
- Acetylcysteine inhibits the reaction [Cadmium Chloride results in increased expression of FOS mRNA] (PMID 18086661)
- Acetylcysteine inhibits the reaction [ochratoxin A results in decreased expression of GPX1 mRNA] (PMID 36281498)
- Acetylcysteine inhibits the reaction [ochratoxin A results in decreased expression of GPX4 mRNA] (PMID 36281498)
- Acetylcysteine inhibits the reaction [ochratoxin A results in increased expression of GSDMD protein] (PMID 36281498)
- Acetylcysteine inhibits the reaction [fumonisin B1 promotes the reaction [deoxynivalenol results in decreased activity of GSR protein]] (PMID 29109043)
- Acetylcysteine inhibits the reaction [fumonisin B1 promotes the reaction [Zearalenone promotes the reaction [deoxynivalenol results in decreased activity of GSR protein]]] (PMID 29109043)
- Acetylcysteine inhibits the reaction [Zearalenone promotes the reaction [fumonisin B1 promotes the reaction [deoxynivalenol results in decreased activity of GSR protein]]] (PMID 29109043)
- Acetylcysteine inhibits the reaction [Cadmium Chloride results in increased expression of HSP90B1 mRNA] (PMID 18086661)
- Acetylcysteine inhibits the reaction [Cadmium Chloride results in increased expression of HSPA5 mRNA] (PMID 18086661)
- Acetylcysteine inhibits the reaction [ochratoxin A results in increased expression of IL1B protein] (PMID 36281498)
- Acetylcysteine inhibits the reaction [ochratoxin A results in increased expression of INOS mRNA] (PMID 36281498)
- Acetylcysteine inhibits the reaction [Cadmium Chloride results in increased phosphorylation of MAPK8 protein] (PMID 17383151)
- Acetylcysteine inhibits the reaction [Cadmium Chloride results in increased phosphorylation of MAPK9 protein] (PMID 17383151)
- Acetylcysteine inhibits the reaction [Cisplatin results in increased expression of MYC] (PMID 12712633)
- Acetylcysteine inhibits the reaction [Aldosterone results in increased activity of NFE2L2 protein] (PMID 24512358)
- Acetylcysteine inhibits the reaction [ochratoxin A results in increased expression of NLRP3 protein] (PMID 36281498)
- Acetylcysteine inhibits the reaction [ochratoxin A results in increased expression of PTGS2 mRNA] (PMID 36281498)
- Acetylcysteine inhibits the reaction [Zearalenone results in decreased expression of PTX3 mRNA] (PMID 26386189)
- Acetylcysteine inhibits the reaction [ochratoxin A results in increased expression of PYCARD protein] (PMID 36281498)
- Acetylcysteine inhibits the reaction [Glyphosate results in decreased expression of SQSTM1 protein] (PMID 35388968)
- Acetylcysteine inhibits the reaction [Zearalenone results in decreased expression of TNFAIP6 mRNA] (PMID 26386189)
- Acetylcysteine inhibits the reaction [fumonisin B1 promotes the reaction [Zearalenone results in increased expression of TP53 mRNA]] (PMID 29109043)
- Acetylcysteine inhibits the reaction [Zearalenone promotes the reaction [fumonisin B1 results in increased expression of TP53 mRNA]] (PMID 29109043)
- Acetylcysteine promotes the reaction [deoxynivalenol inhibits the reaction [Zearalenone results in increased expression of TP53 mRNA]] (PMID 29109043)
- Acetylcysteine inhibits the reaction [Zearalenone results in decreased expression of ZP3 mRNA] (PMID 26386189)

Effects on cell and tissue processes:
- Acetylcysteine inhibits the reaction [Cisplatin results in increased apoptotic process], in Kidney Tubules, Cell Line (PMID 12712633)
- Acetylcysteine inhibits the reaction [ochratoxin A results in increased apoptotic process], in Pulmonary Alveoli, Macrophages, Cell Line (PMID 28528741)
- Acetylcysteine inhibits the reaction [deoxynivalenol results in increased cell death], in Kidney, Cell Line (PMID 29109043)
- Acetylcysteine inhibits the reaction [fumonisin B1 results in increased cell death], in Kidney, Cell Line (PMID 29109043)
- Acetylcysteine inhibits the reaction [Tacrolimus results in increased cell death], in LLC-PK1 Cells (PMID 14675044)
- Acetylcysteine inhibits the reaction [Zearalenone results in increased cell death], in Kidney, Cell Line (PMID 29109043)
- Acetylcysteine inhibits the reaction [ochratoxin A results in decreased cell population proliferation], in Pulmonary Alveoli, Macrophages, Cell Line (PMID 28528741)
- Acetylcysteine inhibits the reaction [Hydrogen Peroxide results in decreased cellular metabolic process], in Jejunum, Enterocytes, Cell Line (PMID 33443779)
- Acetylcysteine inhibits the reaction [Zearalenone results in decreased establishment of secretory granule localization], in Cumulus Cells (PMID 26386189)
- Acetylcysteine inhibits the reaction [Zearalenone results in increased glutathione metabolic process], in Oocytes (PMID 26386189)
- Acetylcysteine inhibits the reaction [[Zearalenone results in increased glutathione metabolic process] which results in decreased abundance of Glutathione], in Oocytes (PMID 26386189)
- Acetylcysteine inhibits the reaction [Bradykinin results in increased guanylate cyclase activity], in Kidney Tubules, Proximal, Cell Line (PMID 12695417)
- Acetylcysteine inhibits the reaction [[fumonisin B1 co-treated with ochratoxin A] results in increased JNK cascade], in Kidney, Cell Line (PMID 33905761)
- Acetylcysteine inhibits the reaction [deoxynivalenol results in increased lipid catabolic process], in Kidney, Cell Line (PMID 29109043)
- Acetylcysteine inhibits the reaction [fumonisin B1 promotes the reaction [deoxynivalenol results in increased lipid catabolic process]], in Kidney, Cell Line (PMID 29109043)
- Acetylcysteine inhibits the reaction [Zearalenone results in decreased ovarian cumulus expansion], in Cumulus Cells (PMID 26386189)
- Acetylcysteine inhibits the reaction [Zearalenone results in decreased polar body extrusion after meiotic divisions], in Oocytes (PMID 26386189)
- Acetylcysteine inhibits the reaction [[fumonisin B1 co-treated with ochratoxin A] results in increased positive regulation of apoptotic process], in Kidney, Cell Line (PMID 33905761)
- Acetylcysteine inhibits the reaction [Glyphosate results in increased positive regulation of autophagy], in Jejunum, Epithelial Cells, Cell Line (PMID 35388968)
- Acetylcysteine inhibits the reaction [Zearalenone results in decreased positive regulation of oocyte maturation], in Oocytes (PMID 26386189)
- Acetylcysteine inhibits the reaction [[fumonisin B1 co-treated with ochratoxin A] results in increased positive regulation of reactive oxygen species biosynthetic process], in Kidney, Cell Line (PMID 33905761)
- Acetylcysteine inhibits the reaction [Glyphosate results in increased positive regulation of reactive oxygen species biosynthetic process], in Jejunum, Epithelial Cells, Cell Line (PMID 35388968)
- Acetylcysteine inhibits the reaction [Zearalenone results in increased positive regulation of reactive oxygen species biosynthetic process], in Oocytes (PMID 26386189)
- Acetylcysteine inhibits the reaction [Cyclosporine results in increased protein modification process], in Kidney Tubules, Proximal, Cell Line (PMID 12695417)
- Acetylcysteine inhibits the reaction [deoxynivalenol promotes the reaction [fumonisin B1 results in increased reactive oxygen species biosynthetic process]], in Kidney, Cell Line (PMID 29109043)
- Acetylcysteine inhibits the reaction [deoxynivalenol results in increased reactive oxygen species biosynthetic process], in Kidney, Cell Line (PMID 29109043)
- Acetylcysteine inhibits the reaction [fumonisin B1 results in increased reactive oxygen species biosynthetic process], in Kidney, Cell Line (PMID 29109043)
- Acetylcysteine inhibits the reaction [ochratoxin A results in increased reactive oxygen species biosynthetic process], in Pulmonary Alveoli, Macrophages, Cell Line (PMID 28528741)
- Acetylcysteine inhibits the reaction [ochratoxin A results in increased reactive oxygen species biosynthetic process], in Kidney, Epithelium, Cell Line (PMID 36281498)
- Acetylcysteine inhibits the reaction [[ochratoxin A results in increased viral DNA genome replication] which results in increased reactive oxygen species biosynthetic process], in Kidney, Cell Line (PMID 30332612)
- Acetylcysteine inhibits the reaction [[bifenthrin affects reactive oxygen species metabolic process] which results in increased abundance of Reactive Oxygen Species], in Trophoblasts, Cell Line, Transformed, Intracellular Space (PMID 33901951)
- Acetylcysteine inhibits the reaction [[bifenthrin affects reactive oxygen species metabolic process] which results in increased abundance of Reactive Oxygen Species], in Endometrium, Epithelial Cells, Cell Line, Transformed, Intracellular Space (PMID 33901951)
- Acetylcysteine inhibits the reaction [Cyclosporine results in increased superoxide anion generation], in Kidney Tubules, Proximal, Cell Line (PMID 12695417)
- Acetylcysteine inhibits the reaction [Zearalenone promotes the reaction [fumonisin B1 promotes the reaction [deoxynivalenol results in decreased superoxide dismutase activity]]], in Kidney, Cell Line (PMID 29109043)
- Acetylcysteine inhibits the reaction [ochratoxin A results in increased viral DNA genome replication], in Kidney, Cell Line (PMID 30332612)
- Acetylcysteine inhibits the reaction [[ochratoxin A results in increased viral DNA genome replication] which results in increased expression of ATG5 protein], in Kidney, Cell Line (PMID 30332612)
- Acetylcysteine inhibits the reaction [ochratoxin A results in increased viral entry into host cell], in Kidney, Cell Line (PMID 30332612)
